Reaction: 2-dehydro-3-deoxy-L-fuconate + H2O = D-fuconate
Mass and charge balanced.
Compounds:
- 2-dehydro-3-deoxy-L-fuconate (MNXM4285; chebi:37448), C6H9O5, charge -1, SMILES C[C@H](O)[C@@H](O)CC(=O)C(=O)[O-]
- H2O (WATER; mnx:WATER), H2O, charge 0, SMILES [H]O[H]
- D-fuconate (MNXM736562; chebi:35372), C6H11O6, charge -1, SMILES C[C@@H](O)[C@H](O)[C@H](O)[C@@H](O)C(=O)[O-]

The same reaction in each source database:
- ModelSEED: L-Fuconate = H2O + 2-Dehydro-3-deoxy-L-fuconate

Names: L-Fuconate hydro-lyase; R03688; L-fuconate dehydratase
EC numbers: 4.2.1.68 (L-fuconate dehydratase)
Source identifiers: ModelSEED rxn02617
MetaNetX MNXR148301
